MNXR112950: S-adenosylmethioninamine:spermidine 3-aminopropyltransferase (thermospermine synthesizing)

Reaction: S-methyl-5'-thioadenosine + H(+) + thermospermine = S-adenosyl 3-(methylsulfanyl)propylamine + spermidine
Mass and charge balanced.
Compounds:
- S-methyl-5'-thioadenosine (MNXM1101977; chebi:17509), C11H15N5O3S, charge 0, SMILES CSC[C@H]1O[C@@H](N2C=NC3=C2N=CN=C3N)[C@H](O)[C@@H]1O
- H(+) (MNXM1; mnx:PROTON), H, charge 1, SMILES [H+]
- thermospermine (MNXM4844; chebi:59903), C10H30N4, charge 4, SMILES [NH3+]CCCC[NH2+]CCC[NH2+]CCC[NH3+]
- S-adenosyl 3-(methylsulfanyl)propylamine (MNXM1103325; chebi:57443), C14H24N6O3S, charge 2, SMILES C[S+](CCC[NH3+])C[C@H]1O[C@@H](N2C=NC3=C(N)N=CN=C32)[C@H](O)[C@@H]1O
- spermidine (MNXM124; chebi:57834), C7H22N3, charge 3, SMILES [NH3+]CCCC[NH2+]CCC[NH3+]
EC numbers: 2.5.1.79 (thermospermine synthase)

The same reaction in each source database:
- KEGG R09531 (S-adenosylmethioninamine:spermidine 3-aminopropyltransferase (thermospermine synthesizing)): S-Adenosylmethioninamine + Spermidine <=> 5'-Methylthioadenosine + Thermospermine + H+
- MetaCyc RXN-11190: S-adenosyl 3-(methylsulfanyl)propylamine + spermidine => S-methyl-5'-thioadenosine + thermospermine + H+
- Rhea 30515: S-adenosyl 3-(methylsulfanyl)propylamine + spermidine = thermospermine + S-methyl-5'-thioadenosine + H(+)
- ModelSEED rxn16372 (S-adenosylmethioninamine:spermidine 3-aminopropyltransferase (thermospermine synthesizing); ACL5; R09531; SAC51; TSPMS; thermospermine synthase): Spermidine + S-Adenosylmethioninamine = H+ + 5-Methylthioadenosine + Thermospermine
